Drug: Citron
KEGG drug D09128

## Properties
Source: Citrus medica, Citrus wilsonii, Citrus

## Efficacy
Stomachic

## Classification
Risk category of Japanese OTC drugs > Third-class OTC drugs > Crude drugs > Citron
Crude drugs > Dicot plants: rosids > Rutaceae (rue family)

## Comment
Rutaceae (rue family) Citrus medica, Citrus wilsonii fruit

## Cross-references
PubChem: 96025808
